4-hydroxychalcone
organism not stated, Comparative Toxicogenomics Database, MeSH C451019

4-hydroxychalcone binds to protein:
- AR (PMID 25349334)
